Relations of Homo sapiens NFKBIE in Comparative Toxicogenomics Database, through Pathway Commons
Gene-to-gene relations here were derived automatically, often by joining two papers through a shared chemical. They need not mean that one gene acts on the other.

NFKBIE has its expression controlled by ESR2 [PMID 19059307].
NFKBIE has its state changed by OGA.
NFKBIE is affected by 17beta-estradiol [PMID 31614463]; 2-naphthylamine [PMID 18247414]; Arsenic Trioxide [PMID 12560223, 20471514]; Bardoxolone methyl [PMID 35724838]; CGP 52608 [PMID 28238834]; Lactic Acid [PMID 30851411]; N(alpha)-methyl-L-tryptophan [PMID 31054353]; N-Nitrosopyrrolidine [PMID 32234424]; N-methyl-4-phenylpyridinium [PMID 25234470]; Nicotine [PMID 18247414]; Zinc deficiency [PMID 18593933]; aflatoxin B1 [PMID 20106945]; all-trans-retinoic acid [PMID 33167477]; andrographolide [PMID 35724838]; aristolochic acid A [PMID 33212167]; benzo[a]pyrene [PMID 18247414, 19770486, 20106945, 32234424]; beta-naphthoflavone [PMID 32151702]; bis(2-ethylhexyl) phthalate [PMID 31163220]; bisphenol A [PMID 29275510, 34947998]; bortezomib [PMID 15543232, 20471514]; butanal [PMID 26079696]; caffeine [PMID 35688186]; casticin [PMID 27862857]; crocidolite asbestos [PMID 18687144, 25351596, 25757056]; cyclosporin A [PMID 20106945, 23958496].
NFKBIE is affected by doxorubicin [PMID 29803840]; enzyme inhibitor [PMID 23301498]; gemcitabine [PMID 17039268]; hydrogen peroxide [PMID 20044591]; ivermectin [PMID 32959892]; kojic acid [PMID 16595896]; menadione [PMID 20044591]; methotrexate [PMID 17696278]; nickel atom [PMID 24768652, 25583101]; o-anisidine [PMID 28089782]; paracetamol [PMID 17562736, 25458485]; pentanal [PMID 26079696]; perfluorohexanesulfonic acid [PMID 25812627]; perfluorooctane-1-sulfonic acid [PMID 25812627]; perfluorooctanoic acid [PMID 25812627]; phenobarbital [PMID 19159669, 23091169]; raloxifene hydrochloride [PMID 19059307]; rigosertib [PMID 22351695]; silicon dioxide [PMID 23221170, 25351596, 25895662, 29341224]; sulforaphane [PMID 35724838]; sunitinib [PMID 31533062]; tamoxifen [PMID 19059307]; tert-butyl hydroperoxide [PMID 15336504]; urethane [PMID 28818685]; valproic acid [PMID 22083351].
NFKBIE is in a complex with RORA.